1,2-di-(9Z-octadecenoyl)-sn-glycero-3-phospho-N,N-dimethylethanolamine + S-adenosyl-L-methionine = 1,2-di-(9Z-octadecenoyl)-sn-glycero-3-phosphocholine + S-adenosyl-L-homocysteine + H(+)
Rhea reaction RHEA:70623

Left side:
- 1,2-di-(9Z-octadecenoyl)-sn-glycero-3-phospho-N,N-dimethylethanolamine [1,2-dioleoyl-sn-glycero-3-phospho-N,N-dimethylethanolamine zwitterion]: CHEBI:85680; formula C43H82NO8P, charge 0; SMILES CCCCCCCC/C=C\CCCCCCCC(=O)OC[C@H](COP(=O)([O-])OCC[NH+](C)C)OC(=O)CCCCCCC/C=C\CCCCCCCC
- S-adenosyl-L-methionine [S-adenosyl-L-methionine zwitterion]: CHEBI:59789; formula C15H23N6O5S, charge 1; SMILES C[S+](CC[C@H]([NH3+])C(=O)[O-])C[C@H]1O[C@@H](n2cnc3c(N)ncnc32)[C@H](O)[C@@H]1O
Right side:
- 1,2-di-(9Z-octadecenoyl)-sn-glycero-3-phosphocholine [1,2-dioleoyl-sn-glycero-3-phosphocholine]: CHEBI:74669; formula C44H84NO8P, charge 0; SMILES CCCCCCCC/C=C\CCCCCCCC(=O)OC[C@H](COP(=O)([O-])OCC[N+](C)(C)C)OC(=O)CCCCCCC/C=C\CCCCCCCC
- S-adenosyl-L-homocysteine [S-adenosyl-L-homocysteine zwitterion]: CHEBI:57856; formula C14H20N6O5S, charge 0; SMILES Nc1ncnc2c1ncn2[C@@H]1O[C@H](CSCC[C@H]([NH3+])C(=O)[O-])[C@@H](O)[C@H]1O
- H(+) [hydron]: CHEBI:15378; formula H, charge 1; SMILES [H+]
Reaction SMILES (left to right): CCCCCCCC/C=C\CCCCCCCC(=O)OC[C@H](COP(=O)([O-])OCC[NH+](C)C)OC(=O)CCCCCCC/C=C\CCCCCCCC.C[S+](CC[C@H]([NH3+])C(=O)[O-])C[C@H]1O[C@@H](N2C=NC3=C2N=CN=C3N)[C@H](O)[C@@H]1O>>CCCCCCCC/C=C\CCCCCCCC(=O)OC[C@H](COP(=O)([O-])OCC[N+](C)(C)C)OC(=O)CCCCCCC/C=C\CCCCCCCC.NC1=NC=NC2=C1N=CN2[C@@H]1O[C@H](CSCC[C@H]([NH3+])C(=O)[O-])[C@@H](O)[C@H]1O.[H+]
Status: approved, chemically balanced.
Gene Ontology function: GO:0000773 phosphatidyl-N-methylethanolamine N-methyltransferase activity
Specific form of: a 1,2-diacyl-sn-glycero-3-phospho-N,N-dimethylethanolamine + S-adenosyl-L-methionine = a 1,2-diacyl-sn-glycero-3-phosphocholine + S-adenosyl-L-homocysteine + H(+) (RHEA:32739)

Enzymes curated in Swiss-Prot (4 proteins, 4 organisms):
- Bos taurus (Bovine): PEMT, Phosphatidylethanolamine N-methyltransferase (Q7YRH6; physiological direction left-to-right; by similarity)
- Homo sapiens (Human): PEMT, Phosphatidylethanolamine N-methyltransferase (Q9UBM1; physiological direction left-to-right; by similarity)
- Mus musculus (Mouse): Pemt, Phosphatidylethanolamine N-methyltransferase (Q61907; physiological direction left-to-right; by similarity)
- Rattus norvegicus (Rat): Pemt, Phosphatidylethanolamine N-methyltransferase (Q08388; physiological direction left-to-right; curator inference; PMID:3182818)

Literature: PMID:3182818
